Relations of Homo sapiens NATD1 in Comparative Toxicogenomics Database, through Pathway Commons
This database curates links between chemicals and genes. Its gene-to-gene pairs are inferred by rule, often only because both genes are linked to the same chemical, so the cited papers may not show a direct effect.

NATD1 has its expression controlled by NOG [PMID 27188386].
NATD1 is affected by 17beta-estradiol [PMID 31614463]; N(alpha)-methyl-L-tryptophan [PMID 31054353]; acrylamide [PMID 32763439]; aristolochic acid A [PMID 33212167]; benzo[a]pyrene [PMID 27901495, 30157460]; benzo[e]pyrene [PMID 30157460]; bisphenol A [PMID 31601247]; butanal [PMID 26079696]; coumestrol [PMID 19167446]; dorsomorphin [PMID 27188386]; doxorubicin [PMID 29803840]; gold molecular entity [PMID 34973136]; methapyrilene [PMID 30157460]; niclosamide [PMID 36318118]; p-chloromercuribenzoic acid [PMID 26272509, 27188386]; paracetamol [PMID 21420995, 33387578]; sodium arsenite [PMID 34032870]; thimerosal [PMID 27188386]; urethane [PMID 28818685].